12-epi-fischerindole biosynthesis (MetaCyc pathway)

5 reactions in ModelSEED biochemistry, ordered through shared intermediates.

1. L-Tryptophan + D-Ribulose5-phosphate => H2O + Phosphate + Formaldehyde + H+ + Acetol + (2S)-3-(1H-indol-3-yl)-2-isocyanopropanoate
  unnamed reaction, rxn42838; EC 4.1.99.25
2. O2 + 2-Oxoglutarate + H+ + (2S)-3-(1H-indol-3-yl)-2-isocyanopropanoate => H2O + 2 CO2 + Succinate + 3-[(Z)-2-isocyanoethenyl]-1H-indole
  unnamed reaction, rxn42175; EC 1.14.20.11
3. Geranyldiphosphate + 3-[(Z)-2-isocyanoethenyl]-1H-indole => PPi + 3-geranyl-3-[(Z)-2-isocyanoethenyl]-1H-indole
  unnamed reaction, rxn43506; EC 2.5.1.146
4. 3-geranyl-3-[(Z)-2-isocyanoethenyl]-1H-indole <=> (6aS,9S,10R,10aS)-9-ethenyl-10-isocyano-6,6,9-trimethyl-5,6,6a,7,8,9,10,10a-octahydroindeno[2,1-b]indole
  unnamed reaction, rxn45634; EC 5.5.1.33
5. O2 + 2-Oxoglutarate + H+ + Cl- + (6aS,9S,10R,10aS)-9-ethenyl-10-isocyano-6,6,9-trimethyl-5,6,6a,7,8,9,10,10a-octahydroindeno[2,1-b]indole => H2O + CO2 + Succinate + (6aR,8R,9S,10R,10aS)-8-chloro-9-ethenyl-10-isocyano-6,6,9-trimethyl-5,6,6a,7,8,9,10,10a-octahydroindeno[2,1-b]indole
  unnamed reaction, rxn43472

Classes: Secondary Metabolite Biosynthesis